Organism: Homo sapiens

Complexes listed under this subunit:
[this subunit] x3 [PDB; PDB:3wcd, PDB:3wsa, PDB:1ezf, PDB:3wch, PDB:3wcl, PDB:3wcm, PDB:3lee, PDB:3wcj]

Subunit: FDFT1